MNXR158876: HMR 9581

Reaction: guanidine [side 1] = guanidine [side 2]
Mass and charge balanced. Transport between compartments.
Compounds:
- guanidine (MNXM2828; chebi:30087), CH6N3, charge 1, SMILES [H]N([H])C(N([H])[H])=[N+]([H])[H]

The same reaction in each source database:
- BiGG HMR_9581 (HMR 9581): Guanidine [extracellular] = Guanidine [cytosol]
- Rhea 73883: guanidine(out) = guanidine(in)
- VMH HMR_9581: Guanidine [cytosol] => Guanidine [extracellular]
